MNXR206831: reaction in the MetaNetX namespace

Reaction: PMF (MNXM01) [side 1] + sulfanilamide (MNXM725453) [side 1] = PMF (MNXM01) [side 2] + sulfanilamide (MNXM725453) [side 2]
Mass and charge balanced. Transport between compartments.
Compounds:
- PMF (MNXM01; mnx:PMF), H, charge 1, SMILES [H+]
- sulfanilamide (MNXM725453; chebi:45373), C6H8N2O2S, charge 0, SMILES NC1=CC=C(S(N)(=O)=O)C=C1

The same reaction in each source database:
- VMH SANILAMIDEt2r: h [extracellular] + Sulfanilamide [extracellular] => h [cytosol] + Sulfanilamide [cytosol]
- VMH SANILAMIDEt2rpp: h [periplasm] + Sulfanilamide [periplasm] => h [cytosol] + Sulfanilamide [cytosol]
